glucosinolate biosynthesis from tetrahomomethionine

Organisms with evidence: Arabidopsis thaliana col
Source: MetaCyc

Reaction steps:
1. L-tetrahomomethionine + 2 oxygen + 2 reduced [NADPH-hemoprotein reductase] => (E)-7-(methyltsulfanyl)heptanal oxime + CO2 + 3 H2O + 2 oxidized [NADPH-hemoprotein reductase] (EC 1.14.14.42; RXNQT-4311)
   enzyme: CYP79F1 tetrahomomethionine monooxygenase [Arabidopsis thaliana], encoded by CYP79F1 (At1g16410)
2. (E)-7-(methyltsulfanyl)heptanal oxime + oxygen + a reduced [NADPH-hemoprotein reductase] => 1-(methylsulfanyl)-7-aci-nitroheptane + H2O + an oxidized [NADPH-hemoprotein reductase] (RXN-11417)
   enzyme: CYP83A1 monooxygenase [Arabidopsis thaliana], encoded by CYP83A1 (At4g13770)
3. 1-(methylsulfanyl)-7-aci-nitroheptane + glutathione => (E)-1-(glutathion-S-yl)-N-hydroxy-ω-(methylsulfanyl)heptan-1-imine + H2O (RXN-11425; spontaneous)
   enzyme: Cytochrome P450 83A1 [Arabidopsis thaliana], encoded by CYP83A1 (At4g13770)
4. (E)-1-(glutathion-S-yl)-N-hydroxy-ω-(methylsulfanyl)heptan-1-imine + H2O => (E)-1-(L-cysteinylglycin-S-yl)-N-hydroxy-ω-(methylsulfanyl)heptan-1-imine + L-glutamate (EC 3.4.19.16; RXN-11433)
   enzyme: 7-methylthioheptylhydroximoyl-glutathione γ-glutamyl peptidase [Arabidopsis thaliana], encoded by GGP1 (At4g30530)
5. (E)-1-(L-cysteinylglycin-S-yl)-N-hydroxy-ω-(methylsulfanyl)heptan-1-imine + H2O => (E)-1-(L-cystein-S-yl)-N-hydroxy-ω-(methylsulfanyl)heptan-1-imine + glycine (EC 3.4.13.23; RXN-19592)
   no enzyme is linked to this step in the database
6. (E)-1-(L-cystein-S-yl)-N-hydroxy-ω-(methylsulfanyl)heptan-1-imine + H2O => (E)-ω-(methylsulfanyl)heptyl-thiohydroximate + pyruvate + ammonium (EC 4.4.1.13; RXNQT-4321)
   enzyme: (E)-1-(L-cystein-S-yl)-N-hydroxy-ω-(methylsulfanyl)heptan-1-imine C-S lyase [Arabidopsis thaliana], encoded by SUR1 (At2g20610); cofactors: pyridoxal 5'-phosphate
7. (E)-1-(L-cysteinylglycin-S-yl)-N-hydroxy-ω-(methylsulfanyl)heptan-1-imine + H2O => (E)-ω-(methylsulfanyl)heptyl-thiohydroximate + L-seryl-glycine (EC 4.4.1.M2; RXN-11441)
   enzyme: (E)-1-(glycylcystein-S-yl)-7-(methylthio)-heptylhydroximate C-S lyase [Arabidopsis thaliana], encoded by SUR1 (At2g20610); cofactors: pyridoxal 5'-phosphate
   follows step 4
8. UDP-α-D-glucose + (E)-ω-(methylsulfanyl)heptyl-thiohydroximate => H+ + 6-(methylsulfanyl)hexyl-desulfoglucosinolate + UDP (EC 2.4.1.195; RXNQT-4326)
   enzyme: UDP-glucose:7-methylthioheptylhydroximate S-glucosyltransferase [Arabidopsis thaliana], encoded by UGT74B1 (At1g24100)
   follows step 6
9. 3'-phosphoadenylyl-sulfate + 6-(methylsulfanyl)hexyl-desulfoglucosinolate => adenosine 3',5'-bisphosphate + H+ + 6-(methylsulfanyl)hexyl-glucosinolate (EC 2.8.2.38; RXNQT-4331)
   enzyme: 6-(methylthio)hexyldesulfoglucosinolate sulfotransferase [Arabidopsis thaliana], encoded by SOT18 (At1g74090)
   enzyme: 6-methylthiohexyldesulfoglucosinolate sulfotransferase [Arabidopsis thaliana], encoded by SOT17 (At1g18590)
10. 6-(methylsulfanyl)hexyl-glucosinolate + oxygen + NADPH + H+ => 6-methylsulfinylhexyl-glucosinolate + H2O + NADP+ (EC 1.14.13.237; RXNQT-4336)
   enzyme: 6-(methylthio)hexylglucosinolate S-oxygenase [Arabidopsis thaliana], encoded by GS-OX2 (At1g62540), GS-OX4 (At1g62570), GS-OX1 (At1g65860), GS-OX3 (At1g62560)

Genes (11): CYP79F1, CYP83A1, GGP1, SUR1, UGT74B1, SOT18, SOT17, GS-OX2, GS-OX4, GS-OX1, GS-OX3

Identifier: PWYQT-4473
Pathway class: Glucosinolate Biosynthesis
Linked pathways: 8-(methylsulfanyl)-2-oxooctanoate -> aliphatic glucosinolate biosynthesis, side chain elongation cycle
Expected taxonomic range: Brassicales
References: PMID 19483696, 18799661, 20303821

Summary:
Glucosinolates are nitrogen and sulfur containing secondary metabolites found mainly in the order Capparales, which includes crop plants such as oilseed rape, and the model plant Arabidopsis of the Brassicaceae family. Glucosinolates play an important role in plant defense. They also give the typical sharp taste and odor to many members of the Brassicaceae family such as mustard.

Glucosinolates are derived from amino acids including methionine, phenylalanine and tyrosine, or tryptophan and are grouped into aliphatic, aromatic, and indolic glucosinolates, respectively. Most of our knowledge on glucosinolate metabolism came from studies in Arabidopsis. Arabidopsis accumulates over 30 different glucosinolates, of which the majority are aliphatic glucosinolates derived from chain elongated methionine (range from homomethionine to hexahomomethionine) (compare aliphatic glucosinolate biosynthesis, side chain elongation cycle). The profile of these glucosinolates varies a lot among Arabidopsis ecotypes, a result of allelic variation of the genes involved in glucosinolate biosynthesis.

The conversion of aldoxime to thiohydroximate in glucosinolate biosynthesis involves the incorporation of reduced sulfur. Cysteine was previously suggested to be the sulfur-donor. Recent evidence indicates, however, glutathione is more likely to be the sulfur-donating molecule [PMID 19483696].
